FM1 43
Drosophila melanogaster, Comparative Toxicogenomics Database, MeSH C073804

Interactions in context:
- SHI protein affects the uptake of FM1 43 (PMID 8060617)
